DMP1: pathway-derived functional interactions
Reactome functional interaction network. Organism: Homo sapiens.

- DMP1 acts on and is acted on by [activation, catalysis, same complex, shared input] FAM20C.
- DMP1 is acted on by [activation] FAM20A.
- DMP1 is functionally linked, without direction, to [same complex, shared input] ITGAV, ITGB3.